Pathway: UDP-N-acetyl-alpha-D-glucosamine biosynthesis
Organism: Streptococcus pyogenes serotype M1

Class: Nucleotide-sugar biosynthesis

Sub-pathway: N-acetyl-alpha-D-glucosamine 1-phosphate from alpha-D-glucosamine 6-phosphate (route II)
Step 2 of 2: Bifunctional protein GlmU, gene glmU (SPy_0443), UniProt Q9A163, EC 2.7.7.23, 2.3.1.157
  alpha-D-glucosamine 1-phosphate + acetyl-CoA = N-acetyl-alpha-D-glucosamine 1-phosphate + CoA + H(+) [RHEA:13725]
  N-acetyl-alpha-D-glucosamine 1-phosphate + UTP + H(+) = UDP-N-acetyl-alpha-D-glucosamine + diphosphate [RHEA:13509]
  Cofactors: Mg(2+)
  Location: Cytoplasm
  Evidence for the pathway: by sequence model

Sub-pathway: UDP-N-acetyl-alpha-D-glucosamine from N-acetyl-alpha-D-glucosamine 1-phosphate
Step 1 of 1: Bifunctional protein GlmU, gene glmU (SPy_0443), UniProt Q9A163, EC 2.7.7.23, 2.3.1.157
  alpha-D-glucosamine 1-phosphate + acetyl-CoA = N-acetyl-alpha-D-glucosamine 1-phosphate + CoA + H(+) [RHEA:13725]
  N-acetyl-alpha-D-glucosamine 1-phosphate + UTP + H(+) = UDP-N-acetyl-alpha-D-glucosamine + diphosphate [RHEA:13509]
  Cofactors: Mg(2+)
  Location: Cytoplasm
  Evidence for the pathway: by sequence model
